An enzyme

[Reaction]
  Exonucleolytic cleavage (in the presence of ATP) in either 5'- to 3'- or 3'- to 5'-direction to yield 5'-phosphooligonucleotides

Name of this enzyme: exodeoxyribonuclease V
EC 3.1.11.5
Class: Hydrolases > Acting on ester bonds > Exodeoxyribonucleases producing 5'-phosphomonoesters
Also called: Escherichia coli exonuclease V; E. coli exonuclease V; gene recBC endoenzyme; RecBC deoxyribonuclease; gene recBC DNase; exonuclease V; gene recBCD enzymes

[Comment]
  Preference for double-stranded DNA. Possesses DNA-dependent ATPase activity. Acts endonucleolytically on single-stranded circular DNA.

[Orthologs]
  exodeoxyribonuclease V beta subunit (recB, K03582): E. coli recB
  exodeoxyribonuclease V gamma subunit (recC, K03583): E. coli recC
  exodeoxyribonuclease V (K01144)
  exodeoxyribonuclease V alpha subunit (recD, K03581): E. coli recD

[History]
  EC 3.1.11.5 created 1978

[References]
  Eichler DC and Lehman IR. On the role of ATP in phosphodiester bond hydrolysis catalyzed by the recBC deoxyribonuclease of Escherichia coli. J Biol Chem 252:499-503 (1977) PMID:319095
  Goldmark PJ and Linn S. Purification and properties of the recBC DNase of Escherichia coli K-12. J Biol Chem 247:1849-60 (1972) PMID:4552016
  Oishi M. An ATP-dependent deoxyribonuclease from Escherichia coli with a possible role in genetic recombination. Proc Natl Acad Sci U S A 64:1292-9 (1969) PMID:4916924
  Wright M et al. The isolation and characterization from Escherichia coli of an adenosine triphosphate-dependent deoxyribonuclease directed by rec B, C genes. J Biol Chem 246:6543-55 (1971) PMID:4332130
